RHEA:87339: (4Z,7Z,10Z,13Z,16Z)-docosapentaenoate + ATP + CoA = (4Z,7Z,10Z,13Z,16Z)-docosapentaenoyl-CoA + AMP + diphosphate

Participants:
- (4Z,7Z,10Z,13Z,16Z)-docosapentaenoate: CHEBI:77226; formula C22H33O2, charge -1; SMILES CCCCC/C=C\C/C=C\C/C=C\C/C=C\C/C=C\CCC(=O)[O-]
- ATP [ATP(4−)]: CHEBI:30616; formula C10H12N5O13P3, charge -4; SMILES Nc1ncnc2c1ncn2[C@@H]1O[C@H](COP(=O)([O-])OP(=O)([O-])OP(=O)([O-])[O-])[C@@H](O)[C@H]1O
- CoA [coenzyme A(4−)]: CHEBI:57287; formula C21H32N7O16P3S, charge -4; SMILES CC(C)(COP(=O)([O-])OP(=O)([O-])OC[C@H]1O[C@@H](n2cnc3c(N)ncnc32)[C@H](O)[C@@H]1OP(=O)([O-])[O-])[C@@H](O)C(=O)NCCC(=O)NCCS
- (4Z,7Z,10Z,13Z,16Z)-docosapentaenoyl-CoA [(4Z,7Z,10Z,13Z,16Z)-docosapentaenoyl-CoA(4−)]: CHEBI:76368; formula C43H64N7O17P3S, charge -4; SMILES CCCCC/C=C\C/C=C\C/C=C\C/C=C\C/C=C\CCC(=O)SCCNC(=O)CCNC(=O)[C@H](O)C(C)(C)COP(=O)([O-])OP(=O)([O-])OC[C@H]1O[C@@H](n2cnc3c(N)ncnc32)[C@H](O)[C@@H]1OP(=O)([O-])[O-]
- AMP [adenosine 5'-monophosphate(2−)]: CHEBI:456215; formula C10H12N5O7P, charge -2; SMILES Nc1ncnc2c1ncn2[C@@H]1O[C@H](COP(=O)([O-])[O-])[C@@H](O)[C@H]1O
- diphosphate [diphosphate(3−)]: CHEBI:33019; formula HO7P2, charge -3; SMILES O=P([O-])([O-])OP(=O)([O-])O
Reaction SMILES (left to right): CCCCC/C=C\C/C=C\C/C=C\C/C=C\C/C=C\CCC(=O)[O-].NC1=NC=NC2=C1N=CN2[C@@H]1O[C@H](COP(=O)([O-])OP(=O)([O-])OP(=O)([O-])[O-])[C@@H](O)[C@H]1O.CC(C)(COP(=O)([O-])OP(=O)([O-])OC[C@H]1O[C@@H](N2C=NC3=C2N=CN=C3N)[C@H](O)[C@@H]1OP(=O)([O-])[O-])[C@@H](O)C(=O)NCCC(=O)NCCS>>CCCCC/C=C\C/C=C\C/C=C\C/C=C\C/C=C\CCC(=O)SCCNC(=O)CCNC(=O)[C@H](O)C(C)(C)COP(=O)([O-])OP(=O)([O-])OC[C@H]1O[C@@H](N2C=NC3=C2N=CN=C3N)[C@H](O)[C@@H]1OP(=O)([O-])[O-].NC1=NC=NC2=C1N=CN2[C@@H]1O[C@H](COP(=O)([O-])[O-])[C@@H](O)[C@H]1O.O=P([O-])([O-])OP(=O)([O-])O
Status: approved, chemically balanced.
Specific form of: a long-chain fatty acid + ATP + CoA = a long-chain fatty acyl-CoA + AMP + diphosphate (RHEA:15421)

Enzymes curated in Swiss-Prot (12 proteins, 6 organisms):
- Homo sapiens (Human): ACSL3, Fatty acid CoA ligase Acsl3 (O95573; physiological direction left-to-right; by similarity); ACSBG1, Long-chain-fatty-acid--CoA ligase ACSBG1 (Q96GR2; physiological direction left-to-right; curator inference; PMID:12975357); ACSL6, Long-chain-fatty-acid--CoA ligase 6 (Q9UKU0; physiological direction left-to-right; experimental; PMID:34602568)
- Bos taurus (Bovine): ACSBG1, Long-chain-fatty-acid--CoA ligase ACSBG1 (Q2KHW5; physiological direction left-to-right; by similarity)
- Macaca fascicularis (Crab-eating macaque) (Cynomolgus monkey): ACSBG1, Long-chain-fatty-acid--CoA ligase ACSBG1 (Q4R4P9; physiological direction left-to-right; by similarity)
- Mus musculus (Mouse): Acsl6, Long-chain-fatty-acid--CoA ligase 6 (Q91WC3; physiological direction left-to-right; by similarity); Acsbg1, Long-chain-fatty-acid--CoA ligase ACSBG1 (Q99PU5; physiological direction left-to-right; by similarity); Acsl3, Fatty acid CoA ligase Acsl3 (Q9CZW4; physiological direction left-to-right; by similarity)
- Pongo abelii (Sumatran orangutan) (Pongo pygmaeus abelii): ACSL3, Fatty acid CoA ligase Acsl3 (Q5R668; physiological direction left-to-right; by similarity)
- Rattus norvegicus (Rat): Acsl6, Long-chain-fatty-acid--CoA ligase 6 (P33124; physiological direction left-to-right; by similarity); Acsl3, Fatty acid CoA ligase Acsl3 (Q63151; physiological direction left-to-right; curator inference; PMID:8663269); Acsbg1, Long-chain-fatty-acid--CoA ligase ACSBG1 (Q924N5; physiological direction left-to-right; by similarity)

Literature: PMID:34602568
